Caption: Proposed models. (a). After vascular injury, Wnt/ bC regulates cell proliferation/regeneration while Wnt/PCP regulates cell migration on the injure sites. Wnt signaling pathways play a major role in preserving pulmonary vascular homeostasis. (b) In PAH, altered Wnt pathway activation could lead to progressive loss of small vessels and allow excessive PASMC growth.
Paper: Targeting the Wnt signaling pathways in pulmonary arterial hypertension. Vinicio de Jesus Perez, et al. Drug Discov Today. ;19(8):1270-1276. PMC4689294, F2
Pathway figure: Targeting the Wnt signaling pathways in pulmonary arterial hypertension
